RHEA:62956: herquline C = herquline A

Left side:
- herquline C [herquline C(1+)]: CHEBI:229730; formula C19H27N2O2, charge 1; SMILES CN1C[C@@H]2CC3=C[C@@H](C(=O)CC3)[C@H]3C=C(CCC3=O)C[C@H]1C[NH2+]2
Right side:
- herquline A [herquline A(1+)]: CHEBI:145880; formula C19H27N2O2, charge 1; SMILES C[NH+]1C[C@@H]2C[C@H]3CCC(=O)[C@H]4[C@H]3N2C[C@@H]1CC1=C[C@H]4C(=O)CC1
Reaction SMILES (left to right): [H][C@@]12CC3=C[C@@]([H])(C(=O)CC3)[C@@]3([H])C=C(CCC3=O)C[C@@]([H])(C[NH2+]1)N(C)C2>>[H][C@@]12C[NH+](C)[C@@]3([H])CC4=C[C@@]([H])(C(=O)CC4)[C@@]4([H])C(=O)CC[C@]([H])(C1)[C@]4([H])N2C3
Status: approved, chemically balanced.
Comment: This reaction can occur spontaneously. The compound herquline C (CHEBI:229730) was originally thought to be herquline B (Yu et al. 2016), but was later shown to be herquline C (Cox et al. 2019).

Literature: PMID:30561198, PMID:27690412
